Organism: Homo sapiens

Regulation collected from pathway and interaction resources:
MYC (Myc proto-oncogene protein) inhibits [this gene product] [SPIKE; PMID 17093053]

Intercellular roles and location: ecm, extracellular, intracellular, transmembrane

Target: APOL3
Identifier: O95236
Protein name: Apolipoprotein L3